SNU66 (SGD:S000005835)
Organism: Saccharomyces cerevisiae S288C
Type: Gene Ontology causal activity model

Annotated activities:
- SNU66 acts in mRNA splicing, via spliceosome [PMID 11720284]
- SNU66 acts in maturation of 5S rRNA [PMID 19806183]
- SNU66 has no recorded molecular function [GO_REF:0000015]
Other statements:
- SNU66 (part of U4/U6 x U5 tri-snRNP complex) [PMID 10377396]